Type: chemical
Organism: Homo sapiens

Targets:
[this chemical] down-regulates ABL1 by chemical inhibition. Other
[this chemical] down-regulates EPHB4 by chemical inhibition. Other
[this chemical] down-regulates KDR by chemical inhibition. Other
[this chemical] down-regulates RAF1 by chemical inhibition. Other
[this chemical] down-regulates SRC by chemical inhibition. Other

Regulator: 4-methyl-3-[[1-methyl-6-(3-pyridinyl)-4-pyrazolo[3,4-d]pyrimidinyl]amino]-N-[3-(trifluoromethyl)phenyl]benzamide
Identifier: CHEBI:91447